Automatic matches of the figure's words to Homo sapiens gene names (unchecked): SLC26A4

Caption: (a) The biosynthetic pathway of carotenoids, from geranylgeranyl diphosphate to β‐xanthophylls. (b) A detailed description of the conversion of lycopene to zeaxanthin in tomato. CycB, chromoplastic lycopene β‐cyclase; CrtR‐b (BCH), nonhaem β‐carotene hydroxylase; CRTISO, ζ‐carotene isomerase; CYP97B, cytochrome p450 β‐carotene hydroxylase; LcyB, chloroplastic lycopene β‐cyclase. NSY, neoxanthin synthase; NXD1, neoxanthin‐deficient 1; PDS, phytoene desaturase; PSY, phytoene synthase; ZDS, ζ‐carotene desaturase; ZEP, zeaxanthin epoxidase; cycB, (Bsh), a dominant allele of HIGH‐BETA; hp3, A null mutation in ZEP.
Paper: Development of zeaxanthin‐rich tomato fruit through genetic manipulations of carotenoid biosynthesis. Uri Karniel, et al. Plant Biotechnol J. 2020 Nov;18(11):2292-2303. PMC7589248, F1
Pathway figure: The biosynthetic pathway of carotenoids, from geranylgeranyl diphosphate to B‐xanthophylls
